MNXR94963: 3-oxoacyl-[acyl-carrier-protein] synthase (n-C6:0)

Reaction: CO2 + 3-Oxohexanoyl-[acyl-carrier protein] + acyl carrier protein = carboxyacetyl-[acyl-carrier protein] + Butyryl-ACP (n-C4:0ACP)
Not balanced or not checked.
Compounds:
- CO2 (MNXM13; chebi:16526), CO2, charge 0, SMILES O=C=O
- 3-Oxohexanoyl-[acyl-carrier protein] (MNXM728604; biggM:3ohexACP), C17H29N2O9PS*, charge -1, SMILES [*]OP(=O)([O-])OCC(C)(C)C(O)C(=O)NCCC(=O)NCCSC(=O)CC(=O)CCC
- acyl carrier protein (named as in the source reaction)
- carboxyacetyl-[acyl-carrier protein] (MNXM731937; chebi:17330), C3H3O3S*, charge 0, SMILES [*]SC(=O)CC(=O)O
- Butyryl-ACP (n-C4:0ACP) (MNXM90458; biggM:butACP), C15H27N2O8PS*, charge -1, SMILES [*]OP(=O)([O-])OCC(C)(C)C(O)C(=O)NCCC(=O)NCCSC(=O)CCC
EC numbers: 2.3.1.86 (fatty-acyl-CoA synthase system)

The same reaction in each source database:
- BiGG 3OAS60 (3-oxoacyl-[acyl-carrier-protein] synthase (n-C6:0)): 3-Oxohexanoyl-[acyl-carrier protein] + Acyl carrier protein + CO2 CO2 = Butyryl-ACP (n-C4:0ACP) + H+ + Malonyl-[acyl-carrier protein]
- BiGG 3OAS60_1 (3-oxoacyl-[acyl-carrier-protein] synthase (n-C6:0)): 3-Oxohexanoyl-[acyl-carrier protein] + Acyl carrier protein + CO2 CO2 = Butyryl-ACP (n-C4:0ACP) + Malonyl-[acyl-carrier protein]
- BiGG 3OAS60_h (3-oxoacyl-[acyl-carrier-protein] synthase (n-C6:0)): 3-Oxohexanoyl-[acyl-carrier protein] + Acyl carrier protein + CO2 CO2 = Butyryl-ACP (n-C4:0ACP) + H+ + Malonyl-[acyl-carrier protein]
- BiGG 3OAS60_m (3-oxoacyl-[acyl-carrier-protein] synthase (C6:0 forming)(mitochondrial)): Acyl carrier protein + CO2 CO2 + 3-Oxohexanoyl-[acyl-carrier protein] = H+ + Malonyl-[acyl-carrier protein] + Butyryl-ACP (n-C4:0ACP)
